A compound

Properties
- Formula: C42H50N4O5
- Exact mass: 690.3781
- Mol weight: 690.87

The compound described above: Gabunine
KEGG compound C09195

Cross-references
- CAS: 1357-30-8
- PubChem: 11387
- KNApSAcK: C00001730
- NIKKAJI: J670.080B
